The Pore-forming Toxic Peptide, DinQ (DinQ) Family (TC 1.C.120)
============================================================

Transporter Classification Database family. Class 1: Channels/Pores; subclass 1.C: Pore-Forming Toxins (Proteins and Peptides). 4 transport systems.

1.C.120.1.1  Pore-forming toxin, DinQ of 42 aas and 1 TMS (Brielle et al. 2016).
  Example: DinQ of E. coli
  Substrates: molecule
  Protein: dinQ (Q1R5B5) - Uncharacterized protein DinQ - Escherichia coli (strain UTI89 / UPEC) - 1 TMS - Membrane / Single-pass membrane protein

1.C.120.1.2  DinQ homologue of 37 aas with 1 TMS.
  Example: DinQ homologue of Pantoea stewartii
  Substrates: molecule
  Protein: H3RM55 - Uncharacterized protein - Pantoea stewartii subsp. stewartii DC283 - 1 TMS

1.C.120.1.3  DinQ homologue of 62 aas and 1 TMS
  Example: DinQ homologue of Photorhabdus heterorhabditis
  Substrates: molecule
  Protein: WP_054481733 - WP_054481733.1 hypothetical protein - Photorhabdus heterorhabditis - 1 TMS

1.C.120.1.4  Uncharacterized peptide of 29 aas and 1 TMS.
  Example: UP of Xenorhabdus bovienii
  Protein: CDH26012 - CDH26012.1 conserved hypothetical protein - Xenorhabdus bovienii str. kraussei Becker Underwood - 1 TMS